Target: TACR1
Organism: Homo sapiens
Identifier: P25103
Protein name: Substance-P receptor

Regulation collected from pathway and interaction resources:
TAC1 (Protachykinin-1) activates TACR1 [BioGRID, CellChatDB, CellPhoneDB, CellTalkDB, EMBRACE, Fantom5, Guide2Pharma, HINT, HPMR, HPRD, Lit-BM-17, Ramilowski2015, STRING, Wang, connectomeDB2020, iTALK, scConnect; PMID 11786503, 12548712, 1311270, 15265501, 7557266, 8702757, 8985159, 9190866, 20937248, 34711980, 34878828, 37973972, 23597562]
TAC3 (Tachykinin-3) activates TACR1 [CellPhoneDB, CellTalkDB, EMBRACE, Fantom5, Guide2Pharma, HPMR, HPRD, Ramilowski2015, Wang, connectomeDB2020, iTALK; PMID 8925404, 12727971, 9190866]
TAC4 (Tachykinin-4) activates TACR1 [CellChatDB, CellTalkDB, EMBRACE, Fantom5, HPMR, HPRD, KEGG, Ramilowski2015, Wang, connectomeDB2020, iTALK; PMID 11062498, 11786503, 15224188]
GRK5 (G protein-coupled receptor kinase 5) activates TACR1 [HPRD, PhosphoPoint, Wang; PMID 12067742]
Signalling regulators without a cited paper, each activates TACR1: GRK2 [Wang]; HK1 [KEGG]
AR (Androgen receptor) regulates transcription of TACR1 [HTRIdb; PMID 20610535]
hsa-miR-206 targets the mRNA of TACR1 [miRTarBase; PMID 31579977]
Binding partners, no direction known: GPRASP1 [HPRD, InnateDB; PMID 15452121]

Intercellular roles and location: cell surface, plasma membrane, receptor, transmembrane